PTCH1+SMO
Organism: Homo sapiens

Ligands in cell-cell communication lists:
1. DHH (Desert hedgehog protein): listed by CellChatDB (via LIANA), CellChatDB v2, LIANA consensus; HH signalling; secreted signaling; KEGG: hsa04340; PMID 25701396
2. IHH (Indian hedgehog protein): listed by CellChatDB (via LIANA), CellChatDB v2, LIANA consensus; HH signalling; secreted signaling; KEGG: hsa04340; PMID 25701396
3. SHH (Sonic hedgehog protein): listed by CellChatDB (via LIANA), CellChatDB v2, LIANA consensus; HH signalling; secreted signaling; KEGG: hsa04340; PMID 25701396
4. BOC (Brother of CDO): listed by OmniPath ligrecextra; stimulation
5. CDON (Cell adhesion molecule-related/down-regulated by oncogenes): listed by OmniPath ligrecextra; stimulation
6. GAS1 (Growth arrest-specific protein 1): listed by OmniPath ligrecextra; stimulation
7. HHIP (Hedgehog-interacting protein): listed by OmniPath ligrecextra; inhibition
8. LRP2 (Low-density lipoprotein receptor-related protein 2): listed by OmniPath ligrecextra; stimulation